EC 2.1.1.355: [histone H3]-lysine9 N-trimethyltransferase (BRENDA) (part 1 of 3)
Reaction: 3 S-adenosyl-L-methionine + a [histone H3]-L-lysine9 = 3 S-adenosyl-L-homocysteine + a [histone H3]-N6,N6,N6-trimethyl-L-lysine9
Class: Transferases > Transferring one-carbon groups > Methyltransferases
Synonyms: Clr4, dG9a, Dim-5, Dim-5 histone lysine methyltransferase, Dim-5 histone-3 lysine-9 methyltransferase, Dim5, DOT1L, EC 2.1.1.43, EHMT1, EHMT2, ESET, G9a, G9a histone methyltransferase, G9a HMT, G9a lysine 9 histone H3 methyltransferase, G9a-like protein lysine methyltransferase, G9a/G9a-like protein lysine dimethyltransferase complex, GLP, H3-K9 methyltransferase, H3K9 histone methyltransferase, H3K9 histone methyltransferases, H3K9 HMT, H3K9 methyltransferase, H3K9-specific histone methyltransferase, H3K9-specific SET domain methyltransferase, histone H3 Lys79 methyltransferase, histone H3 lysine 9 methyltransferase, histone H3 lysine methyltransferase G9a, histone H3 methyltransferase, histone H3K9 methyltransferase, histone H3K9 trimethylase, histone lysine methyltransferase, histone lysine methyltransferase G9a, histone methyltransferase, histone methyltransferase G9a, HKMT, HKMTase, HMTase, KHMTase, KMT1A, KMT1B, KMT1C, KMT1D, KMT1F, lysine methyltransferase G9a, lysine-preferring HMTase, MT8, PRDM2, PRDM8, SETDB1, SU (VAR)3-9, SU(VAR)3-9, SUV39H1, SUVR4
BRENDA pathways: carnitine metabolism
KEGG pathways: Lysine degradation

Tachibana, M.; Sugimoto, K.; Nozaki, M.; Ueda, J.; Ohta, T.; Ohki, M.; Fukuda, M.; Takeda, N.; Niida, H.; Kato, H.; Shinkai, Y. G9a histone methyltransferase plays a dominant role in euchromatic histone H3 lysine 9 methylation and is essential for early embryogenesis (2002), Genes Dev., 16, 1779-1791.
Organisms: Mus musculus
Protein: G9a histone methyltransferase
Reaction and mechanism: S-adenosyl-L-methionine + histone L-lysine = S-adenosyl-L-homocysteine + histone N6-methyl-L-lysine (H3-Lys9 methylation is catalyzed by the Suv39h family proteins)
Natural substrates and products: histone methylation has significant effects on heterochromatin formation and transcriptional regulation; S-adenosyl-L-methionine + histone L-lysine -> S-adenosyl-L-homocysteine + histone N6-methyl-L-lysine (Lys9 of histone 3)
Substrates and products: S-adenosyl-L-methionine + histone L-lysine -> S-adenosyl-L-homocysteine + histone N6-methyl-L-lysine (Lys9 of histone H3)
Localisation: nucleus
Source tissue: embryo; thymus
Variants: G9a deficient embryos, drastically decreased activity in vivo

Yeates, T.O. Structures of SET domain proteins: protein lysine methyltransferases make their mark (2002), Cell, 111, 5-7.
Organisms: Neurospora crassa
Protein: DIM-5 protein
Reaction and mechanism: S-adenosyl-L-methionine + histone L-lysine = S-adenosyl-L-homocysteine + histone N6-methyl-L-lysine (enzyme is encoded on genes containing the SET-domain sequence, substrate specificity is connected to SET sequence); S-adenosyl-L-methionine + histone L-lysine = S-adenosyl-L-homocysteine + histone N6-methyl-L-lysine (SET structure); S-adenosyl-L-methionine + histone L-lysine = S-adenosyl-L-homocysteine + histone N6-methyl-L-lysine (H3-Lys9 methylation is catalyzed by the Suv39h family proteins)
Natural substrates and products: S-adenosyl-L-methionine + histone L-lysine -> S-adenosyl-L-homocysteine + histone N6-methyl-L-lysine

Nishio, H.; Walsh, M.J. CCAAT displacement protein/cut homolog recruits G9a histone lysine methyltransferase to repress transcription (2004), Proc. Natl. Acad. Sci. USA, 101, 11257-11262.
Organisms: Homo sapiens
Localisation: nucleus
Subunits: enzyme interacts in vivo and in vitro with CCAAT displacement protein/cut homolog. Transcriptional repressor function of cut homolog is mediated through enzyme activity
Names used: HKMT

Gowher, H.; Zhang, X.; Cheng, X.; Jeltsch, A. Avidin plate assay system for enzymatic characterization of a histone lysine methyltransferase (2005), Anal. Biochem., 342, 287-291.
Organisms: Neurospora crassa
Substrates and products: biotinyl-MARTKQTARKSTGGKAPRKQ + S-adenosyl-L-methionine -> ? (Dim-5 methylates the histone H3 tail at position Lys9)
KM: 0.0074 mM for biotinyl-MARTKQTARKSTGGKAPRKQ
kcat: 0.038 s-1 for biotinyl-MARTKQTARKSTGGKAPRKQ
Variants: F281W (shows catalytic activity); F281Y (shows catalytic activity); Y178F (shows catalytic activity, although the methylation rates of this variant are low); Y178V (shows catalytic activity)
Purification: purity greater than 95%
Application: analysis (development of a microplate biotin/avidin peptide methylation assay, which is convenient, very accurate, reproducible, and inexpensive. Because it yields quantitative results, it can be employed for a characterization of the enzymatic properties of histone lysine methyltransferases and other protein methyltransferases and is also well suited for high-throughput applications)
Names used: Dim-5; Dim-5 histone lysine methyltransferase

Chin, H.G.; Pradhan, M.; Esteve, P.O.; Patnaik, D.; Evans, T.C.; Pradhan, S. Sequence specificity and role of proximal amino acids of the histone H3 tail on catalysis of murine G9A lysine 9 histone H3 methyltransferase (2005), Biochemistry, 44, 12998-13006.
Organisms: Mus musculus
Substrates and products: minimal substrate methylated by G9a contains seven amino acids (TARKSTG) of the histone H3 tail; S-adenosyl-L-methionine + histone H3 -> ?; S-adenosyl-L-methionine + histone H3 (1-13) -> ?; S-adenosyl-L-methionine + histone H3 (S10phos) -> ? (phosphorylation of the proximal amino acids impairs Lys-9 methylation via impairing enzyme-substrate interaction); S-adenosyl-L-methionine + histone H3 (T11phos) -> ? (phosphorylation of the proximal amino acids impairs Lys-9 methylation via impairing enzyme-substrate interaction); S-adenosyl-L-methionine + histone H3(K27A) -> ? (mutation in the unstructured amino-terminal tail of histone H3 does not affect the central globular domain, but reduces the turnover numbers of the substrates); S-adenosyl-L-methionine + histone H3(K4A) -> ? (mutation in the unstructured amino-terminal tail of histone H3 does not affect the central globular domain, but reduces the turnover numbers of the substrates); S-adenosyl-L-methionine + histone K4-acetylK9 -> ?; S-adenosyl-L-methionine + histone K4-trimethylK9 -> ?; S-adenosyl-L-methionine + histone K4AK9 -> ?
KM: 0.00017 mM for histone H3(K27A) (recombinant substrate); 0.00023 mM for histone H3(K4A) (recombinant substrate); 0.00026 mM for histone H3 (recombinant substrate); 0.0006 mM for histone K4-trimethylK9; 0.0006 mM for histone H3 (T11phos) (wild-type substrate); 0.0009 mM for histone H3 (wild-type substrate); 0.0011 mM for histone H3 (1-13) (wild-type substrate); 0.0015 mM for histone K4AK9; 0.0022 mM for histone K4-acetylK9
kcat: 0.001806 s-1 for histone H3 (S10phos) (wild-type substrate); 0.005 s-1 for histone H3 (T11phos) (wild-type substrate); 0.0089 s-1 for histone K4-acetylK9; 0.0089 s-1 for histone K4-trimethylK9; 0.01194 s-1 for histone K4AK9; 0.0161 s-1 for histone H3(K4A) (recombinant substrate); 0.0161 s-1 for histone H3(K27A) (recombinant substrate); 0.02056 s-1 for histone H3 (1-13) (wild-type substrate); 0.02167 s-1 for histone H3 (recombinant substrate); 0.024 s-1 for histone H3 (wild-type substrate)
Application: analysis (sequence context of modified residue affects G9a activity and modification in the proximal amino acids influences methylation)
Names used: G9a; G9a lysine 9 histone H3 methyltransferase

Chen, H.; Yan, Y.; Davidson, T.L.; Shinkai, Y.; Costa, M. Hypoxic stress induces dimethylated histone H3 lysine 9 through histone methyltransferase G9a in mammalian cells (2006), Cancer Res., 66, 9009-9016.
Organisms: Homo sapiens, Mus musculus
Activators (+): deferoxamine (increases G9a protein and activity in A549 cells, moreover, increases the methyltransferase activity of overexpressed GFP-hG9a fusion proteins) [Homo sapiens]; dimethyloxalylglycine (increases G9a protein and activity in A549 cells) [Homo sapiens]; hypoxia increases nuclear G9a protein by posttranslational mechanisms and its methyltransferase activity [Homo sapiens]
Inhibitors (-): cyclohexamide (decreases nuclear G9a protein but does not prevent its relative increase during hypoxic stress) [Homo sapiens]; hypoxia does not cause any measurable changes of G9a mRNA at earlier time intervals (1 and 3 hours) but leads to a significant decrease at 6 hours after challenge [Homo sapiens]
Localisation: G9a protein not detected in the cytoplasm [Homo sapiens]; nucleus (overexpressed exogenous G9a protein) [Homo sapiens]
Source tissue: A-549 cell [Homo sapiens]; embryo (embryonic fibroblast cell) [Mus musculus]; embryonic stem cell [Mus musculus]; fibroblast (embryonic fibroblast cell) [Mus musculus]; HEK-293 cell [Homo sapiens]; MES cell and HIF-1alpha cell [Mus musculus]
Variants: in G9a-/- embryonic stem cells, the increase in dimethylated histone H3 lysine 9 is significantly mitigated following hypoxia challenge [Mus musculus]
Application: medicine (G9a plays an important role in the hypoxia-induced dimethylated histone H3 lysine 9, which inhibits the expression of several genes that likely leads to solid tumor progression) [Mus musculus, Homo sapiens]
Names used: histone methyltransferase G9a [Mus musculus, Homo sapiens]

Lee, D.Y.; Northrop, J.P.; Kuo, M.H.; Stallcup, M.R. Histone H3 lysine 9 methyltransferase G9a is a transcriptional coactivator for nuclear receptors (2006), J. Biol. Chem., 281, 8476-8485.
Organisms: Mus musculus
Variants: deltaANK (is inactive as a coactivator); deltaSET (lacks the enzymatic activity in vitro, synergistic coactivator function observed with glucocorticoid receptor interacting protein 1, coactivator-associated arginine methyltransferase 1 is reduced but not eliminated); H1166K (lacks the enzymatic activity in vitro, synergistic coactivator function observed with glucocorticoid receptor interacting protein 1, coactivator-associated arginine methyltransferase 1 is reduced but not eliminated)
Cloning: PCR-amplified EcoRI-XhoI insert encoding the murine long form of G9a cloned into the EcoRI-XhoI sites of pSG5.HA and pSG5.FLAG, PCR-amplified EcoRI-SalI inserts of G9a residues 1-333, 72-333, 330-690, 685-1018, 936-1263 (deltaANK), 1-1088 (deltaSET), 730-1263, and 464-1263 cloned into the EcoRI-SalI sites of the vector pM for Gal4 DNA binding domain fusions and into the EcoRI-XhoI sites of pSG5.HA or pSG5.FLAG, expression in CV-1 and Cos-7 cells
Application: functions as a coactivator for nuclear receptors, cooperating synergistically with nuclear receptor coactivators glucocorticoid receptor interacting protein 1, coactivator-associated arginine methyltransferase 1, and p300 in transient transfection assays, synergy depends strongly on the arginine-specific protein methyltransferase activity of CARM1 but does not absolutely require the enzymatic activity of G9a and is specific to CARM1 and G9a among various protein methyltransferases, link between histone arginine and lysine methylation and a mechanism for controlling whether G9a functions as a corepressor or coactivator
Names used: histone H3 lysine 9 methyltransferase

Duan, Z.; Zarebski, A.; Montoya-Durango, D.; Grimes, H.L.; Horwitz, M. Gfi1 coordinates epigenetic repression of p21Cip/WAF1 by recruitment of histone lysine methyltransferase G9a and histone deacetylase 1 (2005), Mol. Cell. Biol., 25, 10338-10351.
Organisms: Homo sapiens
Substrates and products: growth factor independent 1 and G9a complex methylates the wild-type H3 substrate as well as the mutants replaced at K4, K36, and K79, substitution at K27 slightly reduces methylation of the H3 substrate, whereas substitution at K9 blocks methylation; S-adenosyl-L-methionine + histone H3(K9) -> ?
Source tissue: HL-60 cell (interaction between growth factor independent 1 and G9a in vivo)
Cloning: cotransfection of growth factor independent 1 with both HA epitope-tagged G9a and Myc epitope-tagged Suv39H1 into HeLa cells
Application: growth factor independent 1 interacts with G9a and recruits G9a and histone deacetylase 1 to its target promoters, including the cell cycle regulator p21Cip/WAF1 and other cell cycle regulators, in order to repress transcription through histone H3(K9) dimethylation
Names used: histone lysine methyltransferase G9a

Eom, G.H.; Kim, K.; Kim, S.M.; Kee, H.J.; Kim, J.Y.; Jin, H.M.; Kim, J.R.; Kim, J.H.; Choe, N.; Kim, K.B.; Lee, J.; Kook, H.; Kim, N.; Seo, S.B. Histone methyltransferase PRDM8 regulates mouse testis steroidogenesis (2009), Biochem. Biophys. Res. Commun., 388, 131-136.
Organisms: Mus musculus
Substrates and products: S-adenosyl-L-methionine + histone H2A -> S-adenosyl-L-homocysteine + ?; S-adenosyl-L-methionine + histone H2B -> S-adenosyl-L-homocysteine + ?; S-adenosyl-L-methionine + histone H3(K9) -> S-adenosyl-L-homocysteine + ? (PRDM8 specifically methylates H3(K9) of histones); S-adenosyl-L-methionine + histone H4 -> S-adenosyl-L-homocysteine + ?
Function: physiological function (PRDM8 repressed the expression of steroidogenic markers, p450c17c and luteinizing hormone receptor, which indicates its regulatory role in mouse testis development and steroidogenesis)
Expression: up-regulated (the expression of 70 kDa PRDM8 in brain and testis abruptly increases 3 weeks after birth)
Localisation: nucleus (the full-length of PRDM8 is localized exclusively in the nuclear region)
Source tissue: brain (PRDM8 of 70 kDa); heart (PRDM8 of 30 kDa is expressed most prominently in cardiomyocytes from the heart); kidney (PRDM8 of 30 kDa); liver (PRDM8 of 70 kDa and of 30 kDa); PRDM8 is not expressed in intestinal smooth muscles; oral epithelium; renal tubule; testis (PRDM8 of 70 kDa); tongue (PRDM8 is expressed most prominently in striated skeletal muscle from the tongue)
Molecular weight: 30000 Da (the 30 kDa PRDM8 is most abundant in testis, heart, liver, and kidney, SDS-PAGE); 70000 Da (the 70 kDa full-length PRDM8 is most abundant in brain and testis, SDS-PAGE)
Cloning: the 70 kDa full-length form is expressed in HEK-293T cells
Names used: histone methyltransferase; HMTase; PRDM8

Rathert, P.; Zhang, X.; Freund, C.; Cheng, X.; Jeltsch, A. Analysis of the substrate specificity of the Dim-5 histone lysine methyltransferase using peptide arrays (2008), Chem. Biol., 15, 5-11.
Organisms: Neurospora crassa
Substrates and products: S-adenosyl-L-methionine + histone H3(K9) -> ? (Dim-5 recognizes R8-G12 of the H3 tail with T11 and G12 being the most important specificity determinants, phosphorylation of H3 tail residues S10 and T11may regulate the activity of Dim-5)
KM: 0.0012-0.0013 mM for S-adenosyl-L-methionine (in methylation buffer containing 50 mM glycine (pH 9.8), 2 mM dithiothreitol, 0.025 mg/ml bovine serum albumin, 10% (v/v) glycerol, at 22°C)
Variants: D209A (in solution experiments with the wild type histone H3 sequence, the mutant shows a 100fold reduced activity as compared to wild-type Dim-5); D209S (in solution experiments with the wild type histone H3 sequence, the mutant shows a 100fold reduced activity as compared to wild-type Dim-5); E227A (in solution experiments with the wild type histone H3 sequence, the mutant shows a 10fold reduced activity as compared to wild-type Dim-5); E227S (in solution experiments with the wild type histone H3 sequence, the mutant shows a 10fold reduced activity as compared to wild-type Dim-5)
Cloning: expressed in Escherichia coli strain XL1 blue
Names used: Dim-5; Dim-5 histone-3 lysine-9 methyltransferase; HKMT

Dong, K.B.; Maksakova, I.A.; Mohn, F.; Leung, D.; Appanah, R.; Lee, S.; Yang, H.W.; Lam, L.L.; Mager, D.L.; Schuebeler, D.; Tachibana, M.; Shinkai, Y.; Lorincz, M.C. DNA methylation in ES cells requires the lysine methyltransferase G9a but not its catalytic activity (2008), EMBO J., 27, 2691-2701.
Organisms: Mus musculus
Substrates and products: S-adenosyl-L-methionine + histone L-lysine -> S-adenosyl-L-homocysteine + histone N6-methyl-L-lysine
Function: malfunction (embryonic stem cells lacking the H3K9 HMTase G9a show a significant reduction in DNA methylation of retrotransposons, major satellite repeats and densely methylated CpG-rich promoters); physiological function (DNA methylation of retrotransposons in embryonic stem cells requires the lysine methyltransferase G9a but not its catalytic activity)
Source tissue: embryonic stem cell
Names used: H3K9 histone methyltransferases; histone lysine methyltransferase; HMTase; lysine methyltransferase G9a

Brower-Toland, B.; Riddle, N.C.; Jiang, H.; Huisinga, K.L.; Elgin, S.C. Multiple SET methyltransferases are required to maintain normal heterochromatin domains in the genome of Drosophila melanogaster (2009), Genetics, 181, 1303-1319.
Organisms: Drosophila melanogaster
Substrates and products: S-adenosyl-L-methionine + histone H3(K9) -> ?
Function: malfunction (knockdown of G9a or SETDB1 throughout development with an ACT5C-GAL4 driver produces organism- level defects only in the case of dSETDB1); physiological function (SETDB1 acts to maintain heterochromatin during metamorphosis, at a later stage in development than the reported action of SU(VAR)3-9, depletion of both of these enzymes has less deleterious effect than depletion of one, SETDB1 acts as a heterochromatin maintenance factor that may be required for the persistence of earlier developmental events normally governed by SU(VAR)3-9)
Localisation: nucleus
Source tissue: adult; head; larva; pupa
Names used: G9a; H3K9 methyltransferase; H3K9-specific SET domain methyltransferase; SETDB1; SU(VAR)3-9

Chen, X.; El Gazzar, M.; Yoza, B.K.; McCall, C.E. The NF-kappaB factor RelB and histone H3 lysine methyltransferase G9a directly interact to generate epigenetic silencing in endotoxin tolerance (2009), J. Biol. Chem., 284, 27857-27865.
Organisms: Homo sapiens
Substrates and products: the NF-kappaB factor RelB and histone H3 lysine methyltransferase G9a directly interact to generate epigenetic silencing in endotoxin tolerance; S-adenosyl-L-methionine + histone H3(K9) -> ?
Source tissue: leukocyte; THP-1 cell
Names used: histone H3 lysine methyltransferase G9a

Thomas, L.R.; Miyashita, H.; Cobb, R.M.; Pierce, S.; Tachibana, M.; Hobeika, E.; Reth, M.; Shinkai, Y.; Oltz, E.M. Functional analysis of histone methyltransferase G9a in B and T lymphocytes (2008), J. Immunol., 181, 485-493.
Organisms: Mus musculus
Substrates and products: S-adenosyl-L-methionine + histone H3(K9) -> ?
Function: malfunction (lymphocyte development is unperturbed in G9a-deficient mice, G9a deficiency results in reduced usage of Iglambda L chains and a corresponding inhibition of Iglambda gene assembly in bone marrow precursors)
Source tissue: B-lymphocyte; T-lymphocyte
Names used: H3K9 histone methyltransferase; H3K9 HMT; histone methyltransferase G9a

Wagschal, A.; Sutherland, H.; Woodfine, K.; Henckel, A.; Chebli, K.; Schulz, R.; Oakey, R.; Bickmore, W.; Feil, R. G9a histone methyltransferase contributes to imprinting in the mouse placenta (2008), Mol. Cell. Biol., 28, 1104-1113.
Organisms: Mus musculus
Substrates and products: S-adenosyl-L-methionine + histone H3(K9) -> ?
Function: malfunction (G9a deficiency causes loss of imprinting in the placenta but not the embryo)
Source tissue: embryo; placenta
Names used: G9a histone methyltransferase

Chang, Y.; Zhang, X.; Horton, J.R.; Upadhyay, A.K.; Spannhoff, A.; Liu, J.; Snyder, J.P.; Bedford, M.T.; Cheng, X. Structural basis for G9a-like protein lysine methyltransferase inhibition by BIX-01294 (2009), Nat. Struct. Mol. Biol., 16, 312-317.
Organisms: Homo sapiens
Substrates and products: S-adenosyl-L-methionine + DNA methyltransferase 1 -> ?; S-adenosyl-L-methionine + histone H3(K9) -> ?
Inhibitors (-): BIX-01294
IC50: 0.0007 mM for BIX-01294 (G9a-like protein lysine methyltransferase, in 20 mM Tris (pH 8.5), at 30°C); 0.0019 mM for BIX-01294 (histone lysine methyltransferase G9a, in 20 mM Tris (pH 8.5), at 30°C)
Crystal structure: in complex with BIX-01294, hanging drop vapor diffusion method, using 0.1 M HEPES pH 7.5, 18-20% (w/v) polyethylene glycol 4000 and 7-10% (v/v) isopropanol, in the absence or presence of DMSO (6-36% v/v)
Cloning: expressed in Escherichia coli BL21(DE3) cells
Purification: nickel-chelating column chromatography, HiTrap-Q column chromatography, and Superdex-75 and -200 gel filtration
Names used: G9a; G9a-like protein lysine methyltransferase; GLP

Ushijima, Y.; Inoue, Y.H.; Konishi, T.; Kitazawa, D.; Yoshida, H.; Shimaji, K.; Kimura, H.; Yamaguchi, M. Roles of histone H3K9 methyltransferases during Drosophila spermatogenesis (2012), Chromosome Res., 20, 319-331.
Organisms: Drosophila melanogaster
Substrates and products: S-adenosyl-L-methionine + histone H3(K9) -> S-adenosyl-L-homocysteine + ? (SETDB1 is mainly responsible for mono- and trimethylation of histone H3 lysine 9 and SU (VAR)3-9 for monomethylation of histone H3 lysine 9 during spermatogenesis)
Function: physiological function (SETDB1 is mainly responsible for mono- and trimethylation of histone H3 lysine 9 and SU (VAR)3-9 for monomethylation of histone H3 lysine 9 during spermatogenesis. Enzyme form dG9a plays no apparent role for histone H3 lysine 9 methylation during spermatogenesis and spermiogenesis)
Localisation: cytoplasm
Source tissue: testis
Subunits: x * 180000, enzyme form dG9a, SDS-PAGE
Molecular weight: 180000 Da (x * 180000, enzyme form dG9a, SDS-PAGE)
Names used: dG9a; H3K9-specific histone methyltransferase; histone H3K9 methyltransferase; HMTase; SETDB1; SU (VAR)3-9

Gupta-Agarwal, S.; Franklin, A.V.; Deramus, T.; Wheelock, M.; Davis, R.L.; McMahon, L.L.; Lubin, F.D. G9a/GLP histone lysine dimethyltransferase complex activity in the hippocampus and the entorhinal cortex is required for gene activation and silencing during memory consolidation (2012), J. Neurosci., 32, 5440-5453.
Organisms: Rattus norvegicus
Substrates and products: S-adenosyl-L-methionine + histone H3(K9) -> ?
Function: malfunction (inhibition of G9a/GLP in the entorhinal cortex (EC), but not in the hippocampus, enhances contextual fear conditioning relative to control animals. Downregulation of G9a/GLP activity in the EC enhances histone H3(K9) dimethylation in hippocampus area CA1, resulting in transcriptional silencing of the non-memory permissive gene COMT in the hippocampus); physiological function (G9a/GLP activity is critical for hippocampus-dependent long-term potentiation initiated in the entorhinal cortex via the perforant pathway, but not the temporoammonic pathway. G9a/GLP histone lysine dimethyltransferase complex activity in the hippocampus and the entorhinal cortex is required for gene activation and silencing during memory consolidation)
Source tissue: entorhinal cortex; hippocampus
Names used: G9a; G9a/G9a-like protein lysine dimethyltransferase complex; GLP (G9a-like protein); histone H3 lysine 9 methyltransferase

Veiseth, S.V.; Rahman, M.A.; Yap, K.L.; Fischer, A.; Egge-Jacobsen, W.; Reuter, G.; Zhou, M.M.; Aalen, R.B.; Thorstensen, T. The SUVR4 histone lysine methyltransferase binds ubiquitin and converts H3K9me1 to H3K9me3 on transposon chromatin in Arabidopsis (2011), PLoS Genet., 7, e1001325.
Organisms: Arabidopsis thaliana
Natural substrates and products: no activity is observed on trimethylated histone H3(K9) peptides either with or without ubiquitin; S-adenosyl-L-methionine + dimethylated histone H3(K9) -> S-adenosyl-L-homocysteine + trimethylated histone H3(K9) (the activity on dimethylated histone H3(K9) peptides is several folds lower than when monomethylated histone H3(K9) peptides are used); S-adenosyl-L-methionine + monomethylated histone H3(K9) -> S-adenosyl-L-homocysteine + trimethylated histone H3(K9) (the SUVR4 product specificity shifts from di- to trimethylation in the presence of free ubiquitin. SUVR4 in vivo specifically converts monomethylated histone H3(K9) to trimethylated histone H3(K9) at transposons and pseudogenes)
Inhibitors (-): SUVR4 enzyme activity is not affected by monomethylated histone H3(K4); trimethylated histone H3(K4)
Function: physiological function (SUVR4 is involved in the epigenetic defense mechanism by trimethylating histone H3(K9) to suppress potentially harmful transposon activity)
Localisation: nucleus (the enzyme localizes at euchromatin and heterochromatin)
Names used: histone H3K9 trimethylase; histone lysine methyltransferase; HKMTase; SUVR4

Lu, Z.; Tian, Y.; Salwen, H.R.; Chlenski, A.; Godley, L.A.; Raj, J.U.; Yang, Q. Histone-lysine methyltransferase EHMT2 is involved in proliferation, apoptosis, cell invasion, and DNA methylation of human neuroblastoma cells (2013), Anticancer Drugs, 24, 484-493.
Organisms: Homo sapiens
Inhibitors (-): BIX-01294 (specific inhibitor of isoform EHMT2, specifically decreases global H3K9Me2 level but not H3K27Me2. The inhibition of EHMT2 decreases proliferation of NB cells and induces apoptosis by increasing caspase 8/caspase 3 activity. BIX-01294 inhibits NB cell mobility and invasion accompanied with a decreased expression of the MYCN oncogene. Inhibition of EHMT2 enhances a doxorubicin induced inhibitory effect on cell proliferation and modulates global DNA methylation levels in NB cells)
Source tissue: IMR-5 cell; LA1-55n cell; NMB cell
Application: medicine (treatment with inhibitor BIX-01294 specifically decreases global H3K9Me2 level but not H3K27Me2. The inhibition of EHMT2 decreases proliferation of NB cells and induces apoptosis by increasing caspase 8/caspase 3 activity. BIX-01294 inhibits NB cell mobility and invasion accompanied with a decreased expression of the MYCN oncogene. Inhibition of EHMT2 enhances a doxorubicin induced inhibitory effect on cell proliferation and modulates global DNA methylation levels in NB cells)
Names used: EHMT2

Imai, K.; Kamio, N.; Cueno, M.E.; Saito, Y.; Inoue, H.; Saito, I.; Ochiai, K. Role of the histone H3 lysine 9 methyltransferase Suv39 h1 in maintaining Epstein-Barr virus latency in B95-8 cells (2014), FEBS J., 281, 2148-2158.
Organisms: Homo sapiens
Protein: SUV39H1 (O43463)
Inhibitors (-): chaetocin (specific isoform Suv39 h1 inhibitor)
Function: physiological function (the SET domain of isoformn Suv39 h1 is essential for repressing gene expression of BZLF1, which acts as a master regulator of the transition from latency to the lytic replication cycle in latently Epstein-Barr virus-infected cells. Depletion of Suv39 h1 protein by siRNA results in increased expression of BZLF1 mRNA in B958 cells, and Suv39 h1 inhibitor chaetocin activates BZLF1 transcription)
Names used: SUV39H1

Chiba, T.; Saito, T.; Yuki, K.; Zen, Y.; Koide, S.; Kanogawa, N.; Motoyama, T.; Ogasawara, S.; Suzuki, E.; Ooka, Y.; Tawada, A.; Otsuka, M.; Miyazaki, M.; Iwama, A.; Yokosuka, O. Histone lysine methyltransferase SUV39H1 is a potent target for epigenetic therapy of hepatocellular carcinoma (2015), Int. J. Cancer, 136, 289-298.
Organisms: Homo sapiens
Protein: SUV39H1 (O43463), SETDB1 (Q15047)
Function: physiological function (SUV39H1 knockdown reduces H3K9me3 levels and impairs HCC cell growth and sphere formation. The pharmacological inhibition of SUV39H1 by chaetocin results in cell growth inhibition and inducing cellular apoptosis in culture and xenograft subcutaneous tumors. 24 of 42 HCC surgical samples display high levels of SUV39H1 expression compared with corresponding nontumor tissues. Tumor tissues show high levels of H3K9me3 and H3K9-specific methyltransferase ESET proteins in 23 (54.8%) and 29 (69.0%) samples, respectively. Expression levels of SUV39H1 but not those of ESET are significantly correlated with H3K9me3 levels)
Source tissue: HuH-1 cell; HuH-6 cell; Huh-7 cell
Application: medicine (hepatocellular tumor tissues show high levels of H3K9me3 and H3K9-specific methyltransferase ESET proteins in 23 (54.8%) and 29 (69.0%) of 42 samples, respectively. Expression levels of isoform SUV39H1 but not those of ESET are significantly correlated with H3K9me3 levels. The cumulative HCC recurrence rate is significantly higher for patients with elevated SUV39H1 expression and H3K9me3 levels); medicine (SUV39H1 knockdown reduces H3K9me3 levels and impairs HCC cell growth and sphere formation. The pharmacological inhibition of SUV39H1 by chaetocin results in cell growth inhibition and inducing cellular apoptosis in culture and xenograft subcutaneous tumors. 24 of 42 HCC surgical samples display high levels of SUV39H1 expression compared with corresponding nontumor tissues. Tumor tissues show high levels of H3K9me3 and H3K9-specific methyltransferase ESET proteins in 23 (54.8%) and 29 (69.0%) samples, respectively. Expression levels of SUV39H1 but not those of ESET are significantly correlated with H3K9me3 levels. The cumulative HCC recurrence rate is significantly higher for patients with elevated SUV39H1 expression and H3K9me3 levels)
Names used: ESET; SETDB1; SUV39H1

Hsiao, S.M.; Chen, M.W.; Chen, C.A.; Chien, M.H.; Hua, K.T.; Hsiao, M.; Kuo, M.L.; Wei, L.H. The H3K9 methyltransferase G9a represses E-cadherin and is associated with myometrial invasion in endometrial cancer (2015), Ann. Surg. Oncol., 22, S1556-S1565 .
Organisms: Homo sapiens
Natural substrates and products: 3 S-adenosyl-L-methionine + a [histone H3]-L-lysine9 -> 3 S-adenosyl-L-homocysteine + a [histone H3]-N6,N6,N6-trimethyl-L-lysine9 (overall reaction); S-adenosyl-L-methionine + a [histone H3]-L-lysine9 -> S-adenosyl-L-homocysteine + a [histone H3]-N6-methyl-L-lysine9; S-adenosyl-L-methionine + a [histone H3]-N6,N6-dimethyl-L-lysine9 -> S-adenosyl-L-homocysteine + a [histone H3]-N6,N6,N6-trimethyl-L-lysine9; S-adenosyl-L-methionine + a [histone H3]-N6-methyl-L-lysine9 -> S-adenosyl-L-homocysteine + a [histone H3]-N6,N6-dimethyl-L-lysine9
Function: physiological function (the enzyme represses E-cadherin and is associated with myometrial invasion in endometrial cancer)
Expression: up-regulated (increased enzyme expression is identified in endometrial cancer tissues)
Source tissue: HEC-1-A cell; RL95-2 cell; uterine endometrium
Names used: G9a; H3K9 methyltransferase

Xue, W.; Huang, J.; Chen, H.; Zhang, Y.; Zhu, X.; Li, J.; Zhang, W.; Yuan, Y.; Wang, Y.; Zheng, L.; Huang, K. Histone methyltransferase G9a modulates hepatic insulin signaling via regulating HMGA1 (2018), Biochim. Biophys. Acta, 1864, 338-346 .
Organisms: Homo sapiens
Protein: EHMT2 (Q96KQ7)
Natural substrates and products: 3 S-adenosyl-L-methionine + a [histone H3]-L-lysine9 -> 3 S-adenosyl-L-homocysteine + a [histone H3]-N6,N6,N6-trimethyl-L-lysine9 (overall reaction)
Substrates and products: S-adenosyl-L-methionine + a [histone H3]-N6-methyl-L-lysine9 -> S-adenosyl-L-homocysteine + a [histone H3]-N6,N6-dimethyl-L-lysine9
Function: malfunction (in cultured hepatic cells, enzyme knockdown results in downregulation of insulin receptor, p-AKT and p-GSK3beta); physiological function (the enzyme modulates hepatic insulin signaling via regulating HMGA1 (high mobility group AT-hook 1, a key regulator responsible for the transcription of insulin receptor gene). In cultured hepatic cells, enzyme upregulation prevents the palmitic acid- or glucosamine-induced insulin resistance by preserving the normal level of insulin receptor and integrity of insulin signaling.)
Source tissue: Hep-G2 cell; hepatocyte; liver
Cloning: expressed in Mus musculus
Names used: EHMT2; G9a; histone methyltransferase